Organism: Saccharomyces cerevisiae S288C
EC: 6.3.4.4
Location: Cytoplasm
General function: Involved in adenylosuccinate synthase activity
Specific function: Plays an important role in the de novo pathway and in the salvage pathway of purine nucleotide biosynthesis. Catalyzes the first commited step in the biosynthesis of AMP from IMP

## Pathways
Alanine, aspartate and glutamate metabolism (ec00250); Purine metabolism (ec00230)

## Reactions
GTP + Inosinic acid + L-Aspartic acid => phosphate + hydron + Guanosine diphosphate + Adenylsuccinic acid

## Metabolites
Adenylsuccinic acid; Guanosine diphosphate; Inosinic acid; GTP; hydron; L-Aspartic acid; phosphate

## Gene Ontology
Component: intracellular part; cytoplasm; cell part
Function: purine nucleotide binding; guanyl nucleotide binding; guanyl ribonucleotide binding; GTP binding; adenylosuccinate synthase activity; binding; catalytic activity; nucleotide binding; ion binding; cation binding; ligase activity; metal ion binding; ligase activity, forming carbon-nitrogen bonds; magnesium ion binding
Process: nitrogen compound metabolic process; cellular nitrogen compound metabolic process; nucleobase, nucleoside, nucleotide and nucleic acid metabolic process; nucleobase, nucleoside and nucleotide metabolic process; nucleoside phosphate metabolic process; nucleotide metabolic process; purine nucleotide metabolic process; purine nucleotide biosynthetic process; metabolic process

## References
PMID 7603488, PMID 8706758, PMID 9169873, PMID 8376380, PMID 10417315, PMID 9668204, PMID 14562095, PMID 14562106, PMID 18407956

Protein: Adenylosuccinate synthetase (ADE12, YNL220W, UniProt P80210); also called AMPSase, AS-synthetase, AdSS, IMP--aspartate ligase